Candidate Homo sapiens genes, from OCR of the figure and alias matching: TLR2, ICAM1, TIRAP, AIM2, CGAS
Candidate Mus musculus genes, from OCR of the figure and alias matching: Tlr2, Icam1, Tirap, Hc, Aim2, Cgas

Caption: Schematic representation to highlight the possible mechanism of action by which adjuvants exert their adjuvanticity. Adjuvants can serve as a depot that mediates recruitment of APCs or act as a delivery system to facilitate uptake of antigen by the APCs. Adjuvants may activate innate immune responses by signaling through cell surface CLRs (such as Dectin-1, Dectin-2, Mincle), cytosolic NLRs, cell surface TLRs, endosomal TLRs or cytosolic RIG-I and MDA5. Signaling via PRRs may lead to the activation of several transcription factors, which results in the production of pro-inflammatory cytokines, chemokines and type I IFNs. Secretion of chemokines due to adjuvants may also result in the recruitment and infiltration of more immune cells. Adjuvants can activate c-GAS that participates in the STING-mediated IRF3-type I IFN pathway. Adjuvants can enhance the expression of MHC and co-stimulatory molecules to mediate efficient presentation of antigen to naïve CD4+ T cells. Depending upon the class of adjuvant, cellular (Th1) and/or humoral (Th2) immune responses may be induced. Adjuvants also play important roles in GC reaction, affinity maturation and long-lived memory responses as a part of humoral immunity.APC: antigen presenting cell, CLR: C-type Lectin receptors, NLR: nod-like receptors, TLR: toll-like receptor; RIG-I: retinoic acid-inducible gene I, RLR: RIG-I-like receptor; IFN: interferon, c-GAMP: cyclic guanosine monophosphate-adenosine monophosphate, c-GAS: c-GAMP synthase, STING: stimulator of IFN genes, GC: germinal centre, PRR: pattern recognition receptor, DAMP: damage-associated molecular pattern, ROS: reactive oxygen species, LDH: lactate dehydrogenase, Abs: antibodies, NLRP3: NLR family pyrin domain containing 3, AIM2: absent in melanoma2, MyD88: myeloid differentiation primary response 88, TRIF: TIR-domain-containing adapter-inducing IFN-β, IRF: interferon regulatory factor, TIRAP: toll/interleukin-1 receptor domain-containing adapter protein, AP-1: activator protein 1, NF-κB: nuclear factor-κB, MAL: MyD88 adaptor-like, TRAM: TRIF-related adaptor molecule, MDA5: melanoma differentiation-associated protein 5, ER: endoplasmic reticulum, ICAM-1: intercellular adhesion molecule 1, NK: natural killer, CTL: cytotoxic T lymphocyte, MHC: major histocompatibility complex.
Paper: Selection of adjuvants for vaccines targeting specific pathogens. Indranil Sarkar, et al. Expert Rev Vaccines. 2019;18(5):505-521. PMC7103699, F1
Pathway figure: Schematic representation to highlight the possible mechanism of action by which adjuvants exert their adjuvanticity
